The model of nitrogen metabolism in M
Comparative genome analysis of marine purple sulfur bacterium Marichromatium gracile YL28 reveals the diverse nitrogen cycle mechanisms and habitat-specific traits. Bitong Zhu, et al. Sci Rep. 2018;8:17803. PMC6292899, F3

The model of nitrogen metabolism in M. gracile YL28. There are six nitrogen metabolic pathways in YL28 whose key enzyme confirmed by CDART and CDD. (A) Ammonification pathway; (B) ammonium assimilation pathway; (C) fermentative nitrate reduction; (D) denitrification; (E) assimilation nitrate reduction; (F) nitrogen fixation.
